Organism: Homo sapiens

Regulation collected from pathway and interaction resources:
- AR (Androgen receptor) regulates transcription of [this gene product] [HTRIdb; PMID 20610535]
- Binding partners, no direction known: ACTN2 [HINT, HuRI; PMID 25910212]; CALCOCO2 [HPRD, SPIKE; PMID 16189514, 17145710]; CCDC85B [HPRD, SPIKE; PMID 16189514]; KAT5 [HuRI, IntAct; PMID 32296183, 32814053]; KRT15 [HPRD, HuRI, IntAct, SPIKE; PMID 16189514, 25416956]; KRT20 [HPRD, SPIKE; PMID 16189514]; SIKE1 [HINT, HuRI; PMID 33961781]; TRIM23 [HuRI, InnateDB; PMID 25416956]

Intercellular roles and location: intracellular

Target: ZC2HC1C
Identifier: Q53FD0
Protein name: Zinc finger C2HC domain-containing protein 1C